GRK3 (adrenergic, beta, receptor kinase 2)
Signalling relations curated in SPIKE. Organism: Homo sapiens.

- Upstream: MYC inhibits (-) GRK3 by transcription regulation. MYC putative target genes [Zeller 2006, PMID 17093053]
- Interacts with: CXCR4 (IP) [PMID 11668182, 16189514]